Kinetic measurements of one enzymatic reaction
Mus musculus: 3(or 17)alpha-hydroxysteroid dehydrogenase (EC 1.1.1.209), Akr1c21 (Q91WR5). Source: Characterization of two isoforms of mouse 3(17)alpha-hydroxysteroid dehydrogenases of the aldo-keto reductase family (PMID 15577209).
  - forward direction; tissue kidney; rate law Michaelis-Menten; recombinant; pH 7, 25 °C; kcat/Km(17alpha-Hydroxy-5alpha-androstan-3-one) 3.5e+05 M^-1 s^-1, Km(17alpha-Hydroxy-5alpha-androstan-3-one) 4e-07 M, kcat 0.14 s^-1, concentration(NADP+) 0.00025 M
  - forward direction; tissue kidney; rate law Michaelis-Menten; recombinant; pH 7, 25 °C; concentration(NADP+) 0.00025 M, kcat/Km(17alpha-Hydroxy-5alpha-androstan-3-one) 4.167e+05 M^-1 s^-1, kcat 0.1667 s^-1, Km(17alpha-Hydroxy-5alpha-androstan-3-one) 4e-07 M

Reaction: NADP+ + 17alpha-Hydroxy-5alpha-androstan-3-one <-> H+ + NADPH + 5alpha-Androstane-3,17-dione (SABIO-RK)